EC 3.1.27.B1: pre-mRNA splicing endonuclease EndA (BRENDA)
Reaction: cleaves at the exon-intron boundaries of cbf5 pre-mRNA
Synonyms: splicing endonuclease EndA, ST0358, STK_03225, STK_03580, STS047

Protein:
- endA (Q975R3), STK_03225 (F9VMU0) (Q975R3: subunit of splicing endonuclease, F9VMU0: subunit of splicing endonuclease); Sulfurisphaera tokodaii, Sulfurisphaera tokodaii 7 [Yoshinari 2006]

Natural substrates and products:
- cbf5 pre-mRNA fragment + H2O -> ? (the enzyme cleaves at the exon-intron boundaries of cbf5 pre-mRNA fragments. The enzyme catalyzes pre-mRNA splicing which is necessary to produce full-length and functional Cbf5 proteins); Sulfurisphaera tokodaii, Sulfurisphaera tokodaii 7 [Yoshinari 2006]

Substrates and products:
- cbf5 pre-mRNA fragment + H2O -> ? (the enzyme cleaves at the exon-intron boundaries of cbf5 pre-mRNA fragments); Sulfurisphaera tokodaii, Sulfurisphaera tokodaii 7 [Yoshinari 2006]

Subunits:
- heterooligomer; Sulfurisphaera tokodaii [Yoshinari 2006]

Cloning:
- for the reconstitution of the splicing endonuclease, STS047 with N-terminal S-tag and ST0358 with N-terminal His-tag are independently expressed in Escherichia coli; Sulfurisphaera tokodaii [Yoshinari 2006]

Names used:
- splicing endonuclease EndA; Sulfurisphaera tokodaii [Yoshinari 2006]
- ST0358 (subunit); Sulfurisphaera tokodaii [Yoshinari 2006]
- STK_03225 (locus name, subunit); Sulfurisphaera tokodaii [Yoshinari 2006]
- STK_03580 (locus name, subunit); Sulfurisphaera tokodaii [Yoshinari 2006]
- STS047 (subunit); Sulfurisphaera tokodaii [Yoshinari 2006]

References:
[Yoshinari 2006] Yoshinari, S.; Itoh, T.; Hallam, S.J.; DeLong, E.F.; Yokobori, S.; Yamagishi, A.; Oshima, T.; Kita, K.; Watanabe, Y. Archaeal pre-mRNA splicing: a connection to hetero-oligomeric splicing endonuclease (2006), Biochem. Biophys. Res. Commun., 346, 1024-1032.